Pathway figure: Huangqin decoction alleviates lipid metabolism disorders and insulin resistance in nonalcoholic fatty liver disease by triggering Sirt1/NFKB pathway
Paper: Huangqin decoction alleviates lipid metabolism disorders and insulin resistance in nonalcoholic fatty liver disease by triggering Sirt1/NF-κB pathway. Bao-Fei Yan, et al. World J Gastroenterol. 2023 Aug 21;29(31):4744-4762. PMC10473922, F9
Text mining of the figure suggests these Homo sapiens genes: SIRT1, CD36, FAS

Caption: Schematic diagram illustrating the effects of Huangqin decoction on Sirt1/NF-κB pathway-modulated hepatic steatosis and insulin resistance. CD36: Cluster of differentiation 36; FAS: Fatty acid synthase; HFD: High-fat diet; HQD: Huangqin decoction; IL: Interleukin; SREBP: Sterol regulatory element-binding protein; TNF: Tumor necrosis factor.
